# Other organs
Organism: Homo sapiens
Source: UniProt tissue, tissue

Members (6):
- CADM4, GPD1L, ITM2C, PDRG1, PIAS2, PTGDS